TTTY1 (Homo sapiens): relations recorded in Comparative Toxicogenomics Database

TTTY1 is affected by aflatoxin B1 [PMID 27153756].